Pathway figure: Glutamate family biosynthetic pathway behaviour under different oxygen conditions
Paper: Quantitative metabolomics analysis of amino acid metabolism in recombinant Pichia pastoris under different oxygen availability conditions. Marc Carnicer, et al. Microb Cell Fact. 2012;11:83-83. PMC3538582, F6
Text mining of the figure suggests these Homo sapiens genes: ARG2, ARG1, ZMPSTE24, AASDH, DUOXA1, SERPINA2

Caption: Glutamate family biosynthetic pathway behaviour under different oxygen conditions. The metabolite levels bars in the graphs are the average and the standard error from at least 4 measurements. The control and the Fab-expressing strain are represented by black-grey and yellow bars, respectively. Oxygenation conditions from normoxic to oxygen-limited conditions are represented as light to dark color scale. The mRNA data are indicated as m plus the specific reaction name. Each graph has its own scale.
